Methanogenesis from methylamine in Methanosarcina acetivorans (strain ATCC 35395 / DSM 2834 / JCM 12185 / C2A)

Class: One-carbon metabolism

Member: Monomethylamine methyltransferase MtmB1, gene mtmB1 (MA_0144), UniProt P58865, EC 2.1.1.248
  Co(I)-[methylamine-specific corrinoid protein] + methylamine + H(+) = methyl-Co(III)-[methylamine-specific corrinoid protein] + NH4(+) [RHEA:26059]
Member: Monomethylamine methyltransferase MtmB2, gene mtmB2 (MA_2972), UniProt P58866, EC 2.1.1.248
  Co(I)-[methylamine-specific corrinoid protein] + methylamine + H(+) = methyl-Co(III)-[methylamine-specific corrinoid protein] + NH4(+) [RHEA:26059]
  Function: Catalyzes the transfer of the methyl group from monomethylamine to the corrinoid cofactor of MtmC.
Member: Monomethylamine corrinoid protein 1, gene mtmC1 (MA_0145), UniProt P58867
  Function: Acts as a methyl group carrier between MtmB and MtbA.
Member: Monomethylamine corrinoid protein 2, gene mtmC2 (MA_2971), UniProt P58868
  Function: Acts as a methyl group carrier between MtmB and MtbA.
